MNXR159864: Long O-antigen consisting of 25 repeat units group O:1 3 19 to lipopolysaccharide ligase

Reaction: Extracellular lipopolysaccharide group O:1 3 19 with a long O antigen polysaccharide + undecaprenyl diphosphate = Periplasmic O antigen group O:1 3 19 polysaccharide with a long chain length (25 repeat units) + Core oligosaccharide lipid A
Not balanced or not checked.
Compounds:
- Extracellular lipopolysaccharide group O:1 3 19 with a long O antigen polysaccharide (MNXM1092096; biggM:LPS1_3_19__L)
- undecaprenyl diphosphate (MNXM1364680; chebi:53042), C55H92O7P2, charge 0, SMILES CC(C)=CCCC(C)=CCCC(C)=CCCC(C)=CCCC(C)=CCCC(C)=CCCC(C)=CCCC(C)=CCCC(C)=CCCC(C)=CCCC(C)=CCOP(=O)(O)OP(=O)(O)O
- Periplasmic O antigen group O:1 3 19 polysaccharide with a long chain length (25 repeat units) (MNXM1092304; biggM:OA1_3_19__L)
- Core oligosaccharide lipid A (MNXM47647; biggM:colipa), C176H307N2O100P4, charge -7, SMILES CCCCCCCCCCCCCC(=O)OC(CCCCCCCCCCC)CC(=O)OC1C(NC(=O)CC(CCCCCCCCCCC)OC(=O)CCCCCCCCCCC)C(OCC2OC(OP(=O)([O-])O)C(NC(=O)CC(O)CCCCCCCCCCC)C(OC(=O)CC(O)CCCCCCCCCCC)C2O)OC(COC2(C(=O)[O-])CC(OC3(C(=O)[O-])CC(OC4(C(=O)[O-])CC(O)C(O)C(C(O)CO)O4)C(OC4OC(C)C(O)C(O)C4O)C(C(O)CO)O3)C(OC3OC(C(O)CO)C(OP(=O)([O-])O)C(OC4OC(C(O)COC5OC(C(O)CO)C(O)C(O)C5O)C(OP(=O)([O-])O)C(OC5OC(COC6OC(CO)C(O)C(O)C6O)C(O)C(OC6OC(CO)C(O)C(O)C6OC6OC(COC7OC(C(O)CO)C(O)C(O)C7O)C(O)C(O)C6O)C5O)C4O)C3O)C(C(O)CO)O2)C1OP(=O)([O-])O

The same reaction in each source database:
- BiGG OA1_3_19LL (Long O-antigen consisting of 25 repeat units group O:1 3 19 to lipopolysaccharide ligase): H+ + Undecaprenyl diphosphate + Extracellular lipopolysaccharide group O:1 3 19 with a long O antigen polysaccharide = Core oligosaccharide lipid A + Periplasmic O antigen group O:1 3 19 polysaccharide with a long chain length (25 repeat units)
